Pathway figure: Recent Advances Regarding the Molecular Mechanisms of Triterpenic Acids: A Review (Part I)
Paper: Recent Advances Regarding the Molecular Mechanisms of Triterpenic Acids: A Review (Part I). Marius Mioc, et al. Int J Mol Sci. 2022 Jul;23(14):7740. PMC9322890, F11
Automatic matches of the figure's words to Homo sapiens gene names (unchecked): TLR9, MYD88, IRAK1, IRAK4, TRAF6, TAB2, TAB1, NLRP3, KEAP1, IL1B

Caption: Schematic representation of the reported antidiabetic mechanisms of OA; key signaling pathways targeted by OA in diabetes: NF-kB signaling inhibition -> reduces IL-6 and TNF-α inflammatory cytokines -> antioxidant effect; NLRP3 inflammasome inhibition -> reduces expression of pro-inflammatory cytokines -> anti-inflammatory effect; MAPK signaling inhibition -> antioxidant effect; HO-1/Nrf2 pathway up-regulation- antioxidant effect. Created with BioRender.com (accessed on 8 May 2022).
